Organism: Enterobacter sp. (strain 638)

Sub-pathway: L-glutamate 5-semialdehyde from L-glutamate
Step 1 of 2: Glutamate 5-kinase, gene proB (Ent638_0768), UniProt A4W6X4, EC 2.7.2.11
  L-glutamate + ATP = L-glutamyl 5-phosphate + ADP [RHEA:14877]
  Location: Cytoplasm
  Function: Catalyzes the transfer of a phosphate group to glutamate to form L-glutamate 5-phosphate.
  Evidence for the pathway: by sequence model
Step 2 of 2: Gamma-glutamyl phosphate reductase, gene proA (Ent638_0769), UniProt A4W6X5, EC 1.2.1.41
  L-glutamate 5-semialdehyde + phosphate + NADP(+) = L-glutamyl 5-phosphate + NADPH + H(+) [RHEA:19541]
  Location: Cytoplasm
  Evidence for the pathway: by sequence model

Pathway: L-proline biosynthesis (amino-acid biosynthesis) in Enterobacter sp. (strain 638).
